Drosophila as a Model Organism to Study Basic Mechanisms of Longevity
Drosophila as a Model Organism to Study Basic Mechanisms of Longevity. Anna A. Ogienko, et al. Int J Mol Sci. 2022 Oct;23(19):11244. PMC9569508, F3

Drosophila target of rapamycin (TOR) signaling pathway, a simplified schematic representation. The inactive and active states of the pathway are shown on the left and right, respectively. The anabolic kinase TOR functions in two distinct complexes, TORC1 and TORC2, and regulates cap-dependent translation as well as chromatin architecture and gene regulation. Through a number of intermediate steps, nutrients, particularly amino acids, and growth factors, such as insulin-like peptides, activate TORC1 (for additional details, see ). Akt, protein kinase B (PKB); Alc, Alicorn; AMPK, AMP-activated protein kinase; Chrb, Charybde; Fkbp12, FK506-binding protein 12kD; GATOR, GAP activity towards the Rags; Gig, Gigas; HP1, heterochromatin protein 1; Iml1, Increased minichromosome loss 1; Lkb1, Lkb1 kinase; Mts, Microtubule star; Nclb, No child left behind; Nprl2, Nitrogen permease regulator-like 2; Nprl3, Nitrogen permease regulator-like 3; Pp2A-29B, Protein phosphatase 2A at 29B; RagA-B, Ras-related GTP binding A/B; RagC-D, Ras-related GTP binding C/D; REPTOR, Repressed by TOR; REPTOR-BP, REPTOR-binding partner; Rheb, Ras homolog enriched in brain; Rictor, Rapamycin-insensitive companion of Tor; Scyl, Scylla; Sesn, a stress-inducible protein Sestrin; Sin1, SAPK-interacting protein 1; Slif, Slimfast; SNF4Aγ, SNF4/AMP-activated protein kinase gamma subunit; Tor, Target of rapamycin; V-ATPase, vacuolar-type ATPase; Wdb, Widerborst; 14-3-3, chaperone proteins. For the other proteins shown in the scheme, the symbols and the full names are identical. Arrows and bar-headed lines indicate activation and inhibition, respectively. Dotted arrows indicate that the molecular mechanisms are not fully understood. Phosphate groups are depicted as solid black dots. Protein complexes are encircled by dashed lines. Inactive components of the pathway are shown in semi-transparent mode. It should be noted that the indicated transcription factors might not always be required together for the activity of the target genes. Effects of mutations, depletion or overexpression of protein molecules on adult fly lifespan are color-coded according to the legend at the bottom; different simultaneous effects are shown as color gradients (for the references, see ).

Automatic matches of the figure's words to Drosophila melanogaster gene names (unchecked): slif, alc, Hpd, REPTOR, PolI, Rheb, Fkbp12, im, mi, Bit, sif, be, Rich, raptor, nob
Automatic matches of the figure's words to Homo sapiens gene names (unchecked): AIC, HPD, POLI, RHEB, POLL
Automatic matches of the figure's words to Mus musculus gene names (unchecked): T2, am, H3, Hpd, Poli, Rheb, Prot, Poll, Pol1
